Probable transaldolase (gene TAL, UniProt Q1JKK8, HMDBP12838)

Organism: Streptococcus pyogenes MGAS9429
EC: 2.2.1.2
Specific function: Transaldolase is important for the balance of metabolites in the pentose-phosphate pathway.
Domains: Transaldolase (PF00923)

Associated metabolites
D-Erythrose

Pathways
Biosynthesis of amino acids (map01230); Biosynthesis of secondary metabolites (map01110); Carbon metabolism (map01200); Microbial metabolism in diverse environments (map01120); Pentose phosphate pathway (map00030)

Gene Ontology
Biological process: pentose-phosphate shunt; carbohydrate metabolic process
Cellular component: cytoplasm
Molecular function: sedoheptulose-7-phosphate:D-glyceraldehyde-3-phosphate glyceronetransferase activity; aldehyde-lyase activity

References
PMID 16636287